Published model iMA945: Citric Acid Cycle
Organism: an organism that the file does not name
11 reactions.
The model file names no subsystems; reactions are grouped by the subsystem or pathway that their identifiers have in BiGG, VMH, KEGG or MetaCyc, so a group may be only a fragment of its pathway.

- fum + mql8 → mqn8 + succ in the cytoplasm. fumarate reductase, no gene assigned.
- atp + coa + succ ⇌ adp + pi + succoa in the cytoplasm. succinyl-CoA synthetase (ADP-forming) (EC 6.2.1.5), no gene assigned.
- 2dmmql8 + fum → 2dmmq8 + succ in the cytoplasm. fumarate reductase (EC 1.3.99.1), no gene assigned.
- fum + h2o ⇌ mal-L in the cytoplasm. fumarase (EC 4.2.1.2), no gene assigned.
- mal-L + nad ⇌ h + nadh + oaa in the cytoplasm. malate dehydrogenase (EC 1.1.1.299, 1.1.1.37), no gene assigned.
- accoa + h2o + oaa → cit + coa + h in the cytoplasm. citrate synthase (EC 2.3.3.1, 2.3.3.16, 2.3.3.3), no gene assigned.
- cit ⇌ acon-C + h2o in the cytoplasm. aconitase (half-reaction A, Citrate hydro-lyase) (EC 4.2.1.3), no gene assigned.
- acon-C + h2o ⇌ icit in the cytoplasm. aconitase (half-reaction B, Isocitrate hydro-lyase) (EC 4.2.1.3), no gene assigned.
- icit + nadp ⇌ akg + co2 + nadph in the cytoplasm. isocitrate dehydrogenase (NADP) (EC 1.1.1.42), no gene assigned.
- akg + coa + nad → co2 + nadh + succoa in the cytoplasm. 2-Oxogluterate dehydrogenase (EC 1.2.1.52, 1.2.4.2, 1.8.1.4), no gene assigned.
- cit → ac + oaa in the cytoplasm. Citrate lyase (EC 4.1.3.6), no gene assigned.